Caption: Biosynthesis of citrinin and red pigment in M. ruber. The toxin pathway in Aspergillus and Penicillium is indicated by the dashed arrow.
Paper: Biosynthetic Pathway of Citrinin in the Filamentous Fungus Monascus ruber as Revealed by 13C Nuclear Magnetic Resonance. Hassan Hajjaj, et al. Appl Environ Microbiol. 1999 Jan;65(1):311-314. PMC91021, F3
Pathway figure: Biosynthesis of citrinin and red pigment in M
